Pathway: lipoprotein biosynthesis (diacylglyceryl transfer)
Organism: Bartonella henselae (strain ATCC 49882 / DSM 28221 / CCUG 30454 / Houston 1) (Rochalimaea henselae)

Class: Protein modification

Member: Phosphatidylglycerol--prolipoprotein diacylglyceryl transferase, gene lgt (BH11800), UniProt Q6G2L7, EC 2.5.1.145
  L-cysteinyl-[prolipoprotein] + a 1,2-diacyl-sn-glycero-3-phospho-(1'-sn-glycerol) = an S-1,2-diacyl-sn-glyceryl-L-cysteinyl-[prolipoprotein] + sn-glycerol 1-phosphate + H(+) [RHEA:56712]
  Location: Cell inner membrane; Multi-pass membrane protein
  Function: Catalyzes the transfer of the diacylglyceryl group from phosphatidylglycerol to the sulfhydryl group of the N-terminal cysteine of a prolipoprotein, the first step in the formation of mature lipoproteins.
  Evidence for the pathway: by sequence model
